MNXR188042: reaction in the MetaNetX namespace

Reaction: Reduced flavin + L-hexahomomethionine + O2 = Flavin + N-hydroxy-L-hexahomomethionine + H2O
Not balanced or not checked.
Compounds:
- Reduced flavin (MNXM728242; seedM:cpd21035), C12H11N4O2*, charge 0, SMILES [*]N1C2=CC(C)=C(C)C=C2NC2C(=O)NC(=O)N=C21
- L-hexahomomethionine (MNXM730716; chebi:134636), C11H23NO2S, charge 0, SMILES CSCCCCCCCC[C@H]([NH3+])C(=O)[O-]
- O2 (MNXM735438; chebi:15379), O2, charge 0, SMILES O=O
- Flavin (MNXM729101; seedM:cpd11630), C12H9N4O2*, charge 0, SMILES [*]N1C2=CC(C)=C(C)C=C2N=C2C(=O)NC(=O)N=C21
- N-hydroxy-L-hexahomomethionine (MNXM736765; chebi:134672), C11H22NO3S, charge -1, SMILES CSCCCCCCCC[C@H](NO)C(=O)[O-]
- H2O (WATER; mnx:WATER), H2O, charge 0, SMILES [H]O[H]

The same reaction in each source database:
- ModelSEED rxn48507: O2 + Hexahomomethionine + Reduced flavin = H2O + 2 H+ + Flavin + N-hydroxyhexahomomethioniate
